Ligand: AT5G66818
Organism: Arabidopsis thaliana

Receptors in cell-cell communication lists:
1. AT1G72180: listed by PlantPhoneDB; from literature
2. XIP1: listed by PlantPhoneDB; from literature